Curated chemical-gene interactions, Comparative Toxicogenomics Database
Organism: Mus musculus

The compound results in decreased expression of protein:
- Il6 (PMID 12066846)

Compound: beta-nitrostyrene (MeSH C011955)
